octanoyl-[ACP] + H2O = octanoate + holo-[ACP] + H(+)
Rhea reaction RHEA:30131

Left side:
- octanoyl-[ACP]: GENERIC:9636; reactive part O-(S-octanoylpantetheine-4'-phosphoryl)-L-serine residue (CHEBI:78463)
- H2O [water]: CHEBI:15377; formula H2O, charge 0; SMILES O
Right side:
- octanoate: CHEBI:25646; formula C8H15O2, charge -1; SMILES CCCCCCCC(=O)[O-]
- holo-[ACP]: GENERIC:9685; reactive part O-(pantetheine-4'-phosphoryl)-L-serine residue (CHEBI:64479)
- H(+) [hydron]: CHEBI:15378; formula H, charge 1; SMILES [H+]
Reaction SMILES (left to right): *N[C@@H](COP(=O)([O-])OCC(C)(C)[C@@H](O)C(=O)NCCC(=O)NCCSC(=O)CCCCCCC)C(*)=O.[H]O[H]>>CCCCCCCC(=O)[O-].*N[C@@H](COP(=O)([O-])OCC(C)(C)[C@@H](O)C(=O)NCCC(=O)NCCS)C(*)=O.[H+]
Status: approved, chemically balanced.
Gene Ontology function: GO:0016297 fatty acyl-[ACP] hydrolase activity
Cross-references: KEGG R08157
Specific form of: a fatty acyl-[ACP] + H2O = a fatty acid + holo-[ACP] + H(+) (RHEA:44596)

Enzymes curated in Swiss-Prot (1 proteins, 1 organisms):
- Cuphea viscosissima (Blue waxweed): FATB1, Acyl-[acyl-carrier-protein] hydrolase FATB1, chloroplastic (G3ESU9; physiological direction left-to-right; experimental; PMID:21831316, PMID:29491418, PMID:30409825)

Literature: PMID:16107329
